Proposed biosynthetic pathway of 5
Thioesterase-catalyzed aminoacylation and thiolation of polyketides in fungi. Man-Cheng Tang, et al. J Am Chem Soc. ;141(20):8198-8206. PMC6589186, F6

The proposed biosynthetic pathway of 5.
